Participants:
- N-acetyl-S-hydroxy-L-cysteine [N-acetyl-S-hydroxy-L-cysteine(1−)]: CHEBI:194344; formula C5H8NO4S, charge -1; SMILES CC(=O)N[C@@H](CSO)C(=O)[O-]
- AH2 [hydrogen donor]: CHEBI:17499; formula H2R, charge 0; SMILES [H]*[H]
- N-acetyl-L-cysteine [N-acetyl-L-cysteinate]: CHEBI:78236; formula C5H8NO3S, charge -1; SMILES CC(=O)N[C@@H](CS)C(=O)[O-]
- A [hydrogen acceptor]: CHEBI:13193; formula R, charge 0; SMILES *
- H2O [water]: CHEBI:15377; formula H2O, charge 0; SMILES O
Reaction SMILES (left to right): CC(=O)N[C@@H](CSO)C(=O)[O-].[H]*[H]>>CC(=O)N[C@@H](CS)C(=O)[O-].*.[H]O[H]
Status: approved, chemically balanced.

Enzymes curated in Swiss-Prot (1 proteins, 1 organisms):
- Bacillus subtilis (strain 168): cmoI, N-acetyl-S-hydroxy-L-cysteine reductase (O34639; physiological direction left-to-right; experimental; PMID:35584544)

Literature: PMID:35584544

These participants make up RHEA:75531: N-acetyl-S-hydroxy-L-cysteine + AH2 = N-acetyl-L-cysteine + A + H2O
Cross-references: MetaCyc RXN-23603
